Estrone (cpd00362) in ModelSEED biochemistry

formula C18H22O2, charge 0, mass 270.0; SMILES C[C@]12CC[C@@H]3c4ccc(O)cc4CC[C@H]3[C@@H]1CCC2=O; InChIKey DNXHEGUUPJUMQT-CBZIJGRNSA-N

Synonyms: 3-Hydroxy-1,3,5(10)-estratrien-17-one; 3-hydroxyestra-1,3,5(10)-trien-17-one; 3-hydroxyl-1,3,5(10)-estratien-17-one; estrol; estrovarin; follicular hormone; folliculin; hydroxyestrones

KEGG C00468; MetaCyc ESTRONE; ChEBI 17263; BiGG estrone

Formed in:
- NAD + 17alpha-Estradiol <=> NADH + H+ + Estrone (rxn01688, EC 1.1.1.148)
- NADP + 17alpha-Estradiol <=> NADPH + H+ + Estrone (rxn01689, EC 1.1.1.148)
- NADPH + O2 + 19-Oxoandrostendione => H2O + NADP + Formate + Estrone (rxn01691, EC 1.14.14.1)
- NAD + Estradiol <=> NADH + H+ + Estrone (rxn01692, EC 1.1.1.51, 1.1.1.62)
- NADP + Estradiol <=> NADPH + H+ + Estrone (rxn01693, EC 1.1.1.51, 1.1.1.62)
- H2O + Estrone 3-sulfate => Sulfate + H+ + Estrone (rxn02798, EC 3.1.6.1, 3.1.6.2)
- 17alpha-Estradiol + NAD-P-OR-NOP <=> H+ + Estrone + NADH-P-OR-NOP (rxn19674, EC 1.1.1.148)
- Estradiol + NAD-P-OR-NOP <=> H+ + Estrone + NADH-P-OR-NOP (rxn19675, EC 1.1.1.62)
- O2 + 19-Oxoandrostendione + Reduced-Flavoproteins <=> H2O + Formate + 2 H+ + Estrone + Oxidized-Flavoproteins (rxn26976, EC 1.14.14.1)
- 3 O2 + Androstenedione + 3 Reduced flavoprotein <=> 4 H2O + Formate + Estrone + 3 Oxidized flavoprotein (rxn40294)
- 3 O2 + Androstenedione + 3 Reduced flavin <=> 4 H2O + Formate + 4 H+ + Estrone + 3 Flavin (rxn47689)
- O2 + 19-Oxoandrostendione + Reduced flavin <=> H2O + Formate + 2 H+ + Estrone + Flavin (rxn48294)
- 3 O2 + Androstenedione + 3 reduced [NADPH--hemoprotein reductase] <=> 4 H2O + Formate + 4 H+ + Estrone + 3 oxidized [NADPH--hemoprotein reductase] (rxn50773)
- O2 + 19-Oxoandrostendione + reduced [NADPH--hemoprotein reductase] <=> H2O + Formate + 2 H+ + Estrone + oxidized [NADPH--hemoprotein reductase] (rxn50776)
- Estradiol + Sulfur-Acceptors <=> 2 H+ + Estrone + Donor-H2 (rxn51509)
Consumed in:
- 3-phosphoadenylylsulfate + Estrone <=> Adenosine 3-5-bisphosphate + H+ + Estrone 3-sulfate (rxn01690, EC 2.8.2.15, 2.8.2.4)
- NADH + O2 + H+ + Estrone => H2O + NAD + 2-Hydroxyestrone (rxn01694, EC 1.14.14.1)
- NADPH + O2 + H+ + Estrone => H2O + NADP + 2-Hydroxyestrone (rxn01695, EC 1.14.14.1)
- NADPH + O2 + H+ + Estrone => H2O + NADP + 16alpha-Hydroxyestrone (rxn01696, EC 1.14.14.1)
- UDPglucuronate + Estrone => UDP + H+ + Estrone glucuronide (rxn01697, EC 2.4.1.17)
- H2O + Formate + Estrone + Oxidized flavoprotein <=> O2 + 19-Oxoandrostendione + Reduced flavoprotein (rxn11956, EC 1.14.14.1)
- O2 + Estrone + reduced [NADPH--hemoprotein reductase] <=> H2O + H+ + 16alpha-Hydroxyestrone + oxidized [NADPH--hemoprotein reductase] (rxn52419)
- O2 + Estrone + reduced [NADPH--hemoprotein reductase] <=> H2O + H+ + 2-Hydroxyestrone + oxidized [NADPH--hemoprotein reductase] (rxn52420)
- O2 + Estrone + reduced [NADPH--hemoprotein reductase] <=> H2O + H+ + 4-hydroxyestrone + oxidized [NADPH--hemoprotein reductase] (rxn52437)
- O2 + Estrone + reduced [NADPH--hemoprotein reductase] <=> H2O + H+ + 6alpha-hydroxyestrone + oxidized [NADPH--hemoprotein reductase] (rxn52441)
- O2 + Estrone + reduced [NADPH--hemoprotein reductase] <=> H2O + H+ + 15alpha-hydroxyestrone + oxidized [NADPH--hemoprotein reductase] (rxn52442)
- O2 + Estrone + reduced [NADPH--hemoprotein reductase] <=> H2O + H+ + 6beta-hydroxyestrone + oxidized [NADPH--hemoprotein reductase] (rxn52449)